Regulon: TagR regulon
Species: Lactobacillus rhamnosus GG
Database: RegPrecise 3
Biological process: Tagatose utilization
Effector: Tagatose-6-phosphate
Regulator family: RpiR
Regulator locus tag: LGG_02649
Regulog: TagR - Lactobacillaceae
Regulator type: Transcription factor
Regulation mode: repressor
Size: 3 genes in 2 operons
Method: comparative genomics reconstruction; positions are relative to the first gene's start codon

Regulated operons:
Operon tagR
  Site: GAAAATGCTTTTCA at -50 (score 4.8)
  tagR (LGG_02649): Tagatose utilization transcriptional regulator TagR, RpiR family
Operon tagK-tagAB
  Site: TGAAAAGCATTTTC at -112 (score 4.8)
  tagK (LGG_02648): Tagatose-6-phosphate kinase (EC 2.7.1.144) / 1-phosphofructokinase
  tagAB (LGG_02647): Tagatose-specific PTS EIIA component (EC 2.7.1.69) / Tagatose-specific PTS EIIBC component (EC 2.7.1.69)
